Protein: AKT2 (AKT serine/threonine kinase 2)
Species: Homo sapiens
Database: PhosphoSitePlus regulatory sites
Protein type: EC 2.7.11.1; KINASE; Kinase, protein; Oncoprotein; Protein kinase, AGC; Protein kinase, Ser/Thr (non-receptor)
UniProt: P31751

Modified sites with a known effect (3):
- S128 phosphorylation: DYKCGSPsDSSTTEE | function: phosphorylation | note: induces STAT3 phosphorylation | PMID 38280862
- T309 phosphorylation: SDGATMKtFCGTPEY | domain Pkinase | function: intracellular localization; enzymatic activity, induced | PMID 9374542
- S474 phosphorylation: RTHFPQFsYSASIRE | domain Pkinase_C | function: molecular association, regulation; intracellular localization; enzymatic activity, induced | process: signaling pathway regulation | protein binding: DPCD (induced); RPAP3 (induced); PIH1D1 (induced); RUVBL2 (induced); RUVBL1 (induced) | other binding: Other (induced) | note: involved in SH2B1/PSM regulated insulin signaling pathway | PMID 11507039; 19277985; 26711268; 33247204; 37202473; 38306274; 9374542
